Reaction: ATP + 5-Azacytidine <-> ADP + 5-Azacytidine 5'-monophosphate (SABIO-RK)
MetaNetX Reaction: MNXR134067

Homo sapiens: uridine kinase (EC 2.7.1.48), UCK1 (Q9HA47). Source: Characteristics of the enzyme uridine-cytidine kinase isolated from a cultured human cell line (PMID 64250).
  - ATP + 5-Azacytidine => 5-Azacytidine 5'-monophosphate + ADP; tissue lymphocytic leukemia cell; rate law Michaelis-Menten; pH 8, 37 °C; Km(5-Azacytidine) 0.011 M, concentration(ATP) 0.01 M, concentration(5-Azacytidine) 5e-05 to 0.006 M, Vmax 2.25e-08 to 1.242e-07 mol s^-1 g^-1
  - ATP + 5-Azacytidine => ADP + 5-Azacytidine 5'-monophosphate; tissue myeloblast; rate law Michaelis-Menten; pH 8, 37 °C; Km(5-Azacytidine) 0.016 M, concentration(5-Azacytidine) 5e-05 to 0.006 M, concentration(ATP) 0.01 M